MNXR200885: reaction in the MetaNetX namespace

Reaction: (3Z)-3-[(2E,6R,8E,10E,12E)-1-hydroxy-6,8,10,12-tetramethyltetradeca-2,8,10,12-tetraen-1-ylidene]-5-(2-methylpropyl)-2,3-dihydro-1H-pyrrol-2-one (MNXM1129099) + O2 (MNXM735438) = (5Z)-5-(2-methylpropylidene)-3-[(2E,6R,8E,10E,12E)-6,8,10,12-tetramethyltetradeca-2,8,10,12-tetraenoyl]-2,5-dihydro-1H-pyrrol-2-one (MNXM1129100) + H2O2 (MNXM732620)
Mass and charge balanced.
Compounds:
- (3Z)-3-[(2E,6R,8E,10E,12E)-1-hydroxy-6,8,10,12-tetramethyltetradeca-2,8,10,12-tetraen-1-ylidene]-5-(2-methylpropyl)-2,3-dihydro-1H-pyrrol-2-one (MNXM1129099; chebi:169931), C26H39NO2, charge 0, SMILES C/C=C(C)/C=C(C)/C=C(\C)C[C@H](C)CC/C=C/C(O)=C1\C=C(CC(C)C)NC1=O
- O2 (MNXM735438; chebi:15379), O2, charge 0, SMILES O=O
- (5Z)-5-(2-methylpropylidene)-3-[(2E,6R,8E,10E,12E)-6,8,10,12-tetramethyltetradeca-2,8,10,12-tetraenoyl]-2,5-dihydro-1H-pyrrol-2-one (MNXM1129100; chebi:169932), C26H37NO2, charge 0, SMILES C/C=C(C)/C=C(C)/C=C(\C)C[C@H](C)CC/C=C/C(=O)C1=C/C(=C/C(C)C)NC1=O
- H2O2 (MNXM732620; chebi:16240), H2O2, charge 0, SMILES [H]OO[H]

The same reaction in each source database:
- Rhea 67296: (3Z)-3-[(2E,6R,8E,10E,12E)-1-hydroxy-6,8,10,12-tetramethyltetradeca-2,8,10,12-tetraen-1-ylidene]-5-(2-methylpropyl)-2,3-dihydro-1H-pyrrol-2-one + O2 = (5Z)-5-(2-methylpropylidene)-3-[(2E,6R,8E,10E,12E)-6,8,10,12-tetramethyltetradeca-2,8,10,12-tetraenoyl]-2,5-dihydro-1H-pyrrol-2-one + H2O2
